Pathway figure: Synthetic pathway to obtain selenouridine-containing oligonucleotides
Paper: PMC7558951
